Curated chemical-gene interactions, Comparative Toxicogenomics Database
Organism: Mus musculus

Interactions in context:
- ST8SIA1 protein results in increased abundance of the compound (PMID 11574545)

Compound: GQ1b ganglioside (MeSH C039129)
